A human disease entry

Genes:
* (PSHK1) PIEZO1 (piezo type mechanosensitive ion channel component 1 (Er blood group))
* (PSHK2) ABCB6 (ATP binding cassette subfamily B member 6 (LAN blood group))

Pathways:
* ABC transporters (hsa02010)

Name of this disease: Familial pseudohyperkalemia
KEGG disease H02001
Category: Hematologic disease

Familial pseudohyperkalaemia (PSHK) is an autosomal dominant red cell trait characterized by increased serum potassium in whole blood stored at or below room temperature, as a result of a temperature-based abnormality in the transport of potassium across the red cell membrane. PSHK is not accompanied by clinical symptoms or biological signs except for borderline abnormalities of red cell shape.

Parent group:
* Hereditary stomatocytosis

Classification:
* Human diseases in ICD-11 classification > 03 Diseases of the blood or blood-forming organs > Anaemias or other erythrocyte disorders > Haemolytic anaemias > Congenital haemolytic anaemia > 3A10  Hereditary haemolytic anaemia

Cross-references:
* ICD-11: 3A10.3
* MeSH: C563785
* OMIM: 194380 609153

References:
* Gore DM et al. Familial pseudohyperkalaemia Cardiff: a mild version of cryohydrocytosis. Br J Haematol 117:212-4 (2002) doi:10.1046/j.1365-2141.2002.03376.x
* Andolfo I et al. Missense mutations in the ABCB6 transporter cause dominant familial pseudohyperkalemia. Am J Hematol 88:66-72 (2013) doi:10.1002/ajh.23357
* Andolfo I et al. Multiple clinical forms of dehydrated hereditary stomatocytosis arise from mutations in PIEZO1. Blood 121:3925-35, S1-12 (2013) doi:10.1182/blood-2013-02-482489
